A compound

Properties:
* Formula: C20H31O2R

Reactions:
* Triacylglycerol + 3beta-Hydroxysteroid <=> Diacylglycerol + this compound (R04055, EC 2.3.1.77)

The compound described above: 3beta-Hydroxysteroid ester
KEGG compound C03587

Comment:
* Generic compound in reaction hierarchy

Cross-references:
* PubChem: 6378
* ChEBI: 13610
